# Drug/Metabolite Transporter (DMT)
Organism: Homo sapiens
Source: TCDB, family

Members (38):
1. NIPA1, NIPA2, NIPAL2, NIPAL3, NIPAL4, SLC35A1, SLC35A2, SLC35A3, SLC35A4, SLC35A5, SLC35B1, SLC35B2, SLC35B3, SLC35B4, SLC35C1, SLC35C2, SLC35D1, SLC35D2, SLC35D3, SLC35E1, SLC35E2B, SLC35E3, SLC35E4, SLC35F1, SLC35F2, SLC35F3, SLC35F4, SLC35F5, SLC35F6, SLC35G1, SLC35G2, SLC35G3, SLC35G4, SLC35G5, SLC35G6, TMEM144, TMEM234, TMEM241